# A type blood alpha-D-galactosamine galactosaminidase (UniProt P0DTR5, HMDBP13559); also called FpGalactosaminidase, GH36, FpGalNase

Organism: Flavonifractor plautii
EC: 3.2.1.-
Specific function: One of an enzyme pair that work together to convert the A antigen to the H antigen of the O blood type, which together release galactosamine. Catalyzes the second step in the conversion, acts on the product of the first reaction (FpGalNAcDeAc, AC P0DTR4). Is specific for galactosamine containing sugars, does not cleave GalNAc residues.

## Gene Ontology
Biological process: metabolic process
Molecular function: hydrolase activity, acting on glycosyl bonds

## References
PMID 31182795